A KEGG ortholog group

The ortholog described above: cysteine-rich hydrophobic domain-containing protein 2
KEGG ortholog K28185
Symbol: CHIC2

[Genes in model organisms]
Homo sapiens (human): CHIC2
Mus musculus (house mouse): Chic2
Drosophila melanogaster (fruit fly): CG5938
